Curated chemical-gene interactions, Comparative Toxicogenomics Database
Organism: Mus musculus

The compound results in decreased expression of protein:
- Drd1, Drd2 (PMID 7513362)

Interactions in context:
- alpha-(4-fluorophenyl)-4-(5-fluoro-2-pyrimidinyl)-1-piperazine butanol inhibits the reaction [the compound results in decreased expression of DRD1 protein] (PMID 7513362)
- alpha-(4-fluorophenyl)-4-(5-fluoro-2-pyrimidinyl)-1-piperazine butanol inhibits the reaction [the compound results in decreased expression of DRD2 protein] (PMID 7513362)

Compound: EEDQ (MeSH C000470)
